Organism: Homo sapiens
Source: PhosphoSitePlus regulatory sites

Modified sites with a known effect (1):
- S84 phosphorylation: VELKRAVsREDSARP | function: molecular association, regulation; intracellular localization | other binding: RNA (induced) | note: association of p27Kip1 mRNA | PMID 26602816

Protein: HNRNPA0 (heterogeneous nuclear ribonucleoprotein A0)
Protein type: RNA splicing; RNA-binding
UniProt: Q13151
